L-arginine biosynthesis in Leptospira interrogans serogroup Icterohaemorrhagiae serovar Lai (strain 56601)

Class: Amino-acid biosynthesis

Sub-pathway: L-ornithine and N-acetyl-L-glutamate from L-glutamate and N(2)-acetyl-L-ornithine (cyclic)
Step 1 of 1: Arginine biosynthesis bifunctional protein ArgJ, gene argJ (LA_4105), UniProt Q8EYV8, EC 2.3.1.35, 2.3.1.1
  N(2)-acetyl-L-ornithine + L-glutamate = N-acetyl-L-glutamate + L-ornithine [RHEA:15349]
  L-glutamate + acetyl-CoA = N-acetyl-L-glutamate + CoA + H(+) [RHEA:24292]
  Location: Cytoplasm
  Function: Catalyzes two activities which are involved in the cyclic version of arginine biosynthesis: the synthesis of N-acetylglutamate from glutamate and acetyl-CoA as the acetyl donor, and of ornithine by transacetylation between N(2)-acetylornithine and glutamate.
  Evidence for the pathway: by sequence model

Sub-pathway: N(2)-acetyl-L-ornithine from L-glutamate
Step 1 of 4: Arginine biosynthesis bifunctional protein ArgJ, gene argJ (LA_4105), UniProt Q8EYV8, EC 2.3.1.35, 2.3.1.1
  N(2)-acetyl-L-ornithine + L-glutamate = N-acetyl-L-glutamate + L-ornithine [RHEA:15349]
  L-glutamate + acetyl-CoA = N-acetyl-L-glutamate + CoA + H(+) [RHEA:24292]
  Location: Cytoplasm
  Evidence for the pathway: by sequence model
Step 2 of 4: Acetylglutamate kinase, gene argB (LB_114), UniProt P59299, EC 2.7.2.8
  N-acetyl-L-glutamate + ATP = N-acetyl-L-glutamyl 5-phosphate + ADP [RHEA:14629]
  Location: Cytoplasm
  Evidence for the pathway: by sequence model
Step 3 of 4: N-acetyl-gamma-glutamyl-phosphate reductase, gene argC (LA_2178), UniProt P59307, EC 1.2.1.38
  N-acetyl-L-glutamate 5-semialdehyde + phosphate + NADP(+) = N-acetyl-L-glutamyl 5-phosphate + NADPH + H(+) [RHEA:21588]
  Location: Cytoplasm
  Function: Catalyzes the NADPH-dependent reduction of N-acetyl-5-glutamyl phosphate to yield N-acetyl-L-glutamate 5-semialdehyde.
  Evidence for the pathway: by sequence model
Step 4 of 4: Acetylornithine aminotransferase, gene argD (LA_2153), UniProt P24087, EC 2.6.1.11
  N(2)-acetyl-L-ornithine + 2-oxoglutarate = N-acetyl-L-glutamate 5-semialdehyde + L-glutamate [RHEA:18049]
  Cofactors: pyridoxal 5'-phosphate
  Location: Cytoplasm
  Evidence for the pathway: by sequence model

Sub-pathway: carbamoyl phosphate from bicarbonate
Step 1 of 1: Carbamoyl phosphate synthase small chain, gene carA (LA_1239), UniProt Q8F6R2, EC 6.3.5.5
  hydrogencarbonate + L-glutamine + 2 ATP + H2O = carbamoyl phosphate + L-glutamate + 2 ADP + phosphate + 2 H(+) [RHEA:18633]
  L-glutamine + H2O = L-glutamate + NH4(+) [RHEA:15889]
  Evidence for the pathway: by sequence model
Step 1 of 1: Carbamoyl phosphate synthase large chain, gene carB (LA_0727), UniProt Q8F832, EC 6.3.4.16, 6.3.5.5
  hydrogencarbonate + L-glutamine + 2 ATP + H2O = carbamoyl phosphate + L-glutamate + 2 ADP + phosphate + 2 H(+) [RHEA:18633]
  hydrogencarbonate + NH4(+) + 2 ATP = carbamoyl phosphate + 2 ADP + phosphate + 2 H(+) [RHEA:18029]
  Cofactors: Mg(2+), Mn(2+)
  Evidence for the pathway: by sequence model

Sub-pathway: L-arginine from L-ornithine and carbamoyl phosphate
Step 1 of 3: Ornithine carbamoyltransferase, gene argF (LA_2840), UniProt Q8F2D1, EC 2.1.3.3
  carbamoyl phosphate + L-ornithine = L-citrulline + phosphate + H(+) [RHEA:19513]
  Location: Cytoplasm
Step 2 of 3: Argininosuccinate synthase, gene argG (LA_4165), UniProt Q8EYP7, EC 6.3.4.5
  L-citrulline + L-aspartate + ATP = 2-(N(omega)-L-arginino)succinate + AMP + diphosphate + H(+) [RHEA:10932]
  Location: Cytoplasm
  Evidence for the pathway: by sequence model
Step 3 of 3: Argininosuccinate lyase, gene argH (LA_2076), UniProt Q8F4G5, EC 4.3.2.1
  2-(N(omega)-L-arginino)succinate = fumarate + L-arginine [RHEA:24020]
  Location: Cytoplasm
  Evidence for the pathway: by sequence model
